# NrdR regulon

Organism: Carboxydothermus hydrogenoformans Z-2901
Source: RegPrecise 3
Regulator type: Transcription factor
Regulation mode: repressor
Size: 3 genes in 1 operons
Method: comparative genomics reconstruction; positions are relative to the first gene's start codon

Regulated operons:
Operon nrdR-nrdD-nrdG
  Sites: ACACAAGATATAGTAG at -60 (score 5.2); ACACAAAATATAGGGT at -28 (score 4.9)
  nrdR (CHY_2052): Ribonucleotide reductase transcriptional regulator NrdR
  nrdD (CHY_2051): Ribonucleotide reductase of class III (anaerobic), large subunit (EC 1.17.4.2)
  nrdG (CHY_2050): Ribonucleotide reductase of class III (anaerobic), activating protein (EC 1.97.1.4)

Biological process: Deoxyribonucleotide biosynthesis
Effector: Deoxyribonucleotides
Regulator family: NrdR
Regulator locus tag: CHY_2052
Regulog: NrdR - Thermoanaerobacterales
